Reaction: 1,2-Diacyl-sn-glycerol(16:0/20:5(5Z,8Z,11Z,14Z,17Z)) + CDP-ethanolamine = Phosphatidylethanolamine(16:0/20:5(5Z,8Z,11Z,14Z,17Z)) + CMP
Not balanced or not checked.
Compounds:
- 1,2-Diacyl-sn-glycerol(16:0/20:5(5Z,8Z,11Z,14Z,17Z)) (MNXM1091517; biggM:12dgr160205n3)
- CDP-ethanolamine (MNXM1103456; chebi:57876), C11H19N4O11P2, charge -1, SMILES NC1=NC(=O)N([C@@H]2O[C@H](COP(=O)([O-])OP(=O)([O-])OCC[NH3+])[C@@H](O)[C@H]2O)C=C1
- Phosphatidylethanolamine(16:0/20:5(5Z,8Z,11Z,14Z,17Z)) (MNXM1093853; biggM:pe160205n3)
- CMP (MNXM1103302; chebi:60377), C9H12N3O8P, charge -2, SMILES NC1=NC(=O)N([C@@H]2O[C@H](COP(=O)([O-])[O-])[C@@H](O)[C@H]2O)C=C1

The same reaction in each source database:
- BiGG: CMP C9H12N3O8P + H+ + Phosphatidylethanolamine(16:0/20:5(5Z,8Z,11Z,14Z,17Z)) = CDPethanolamine C11H19N4O11P2 + 1,2-Diacyl-sn-glycerol(16:0/20:5(5Z,8Z,11Z,14Z,17Z))

Names: CDP-ethanolamine: diacylglycerol ethanolamine phosphotransferase (16:0/20:5(5Z,8Z,11Z,14Z,17Z))

Source identifiers: BiGG ETHAPT_PALM_EPA_c
MetaNetX MNXR156267
